MNXR95192: ABUTt4 LPAREN 2 RPAREN r

Reaction: 4-aminobutanoate [side 1] + 2 Na(+) [side 1] = 4-aminobutanoate [side 2] + 2 Na(+) [side 2]
Mass and charge balanced. Transport between compartments.
Compounds:
- 4-aminobutanoate (MNXM192; chebi:59888), C4H9NO2, charge 0, SMILES [NH3+]CCCC(=O)[O-]
- Na(+) (MNXM27; chebi:29101), Na, charge 1, SMILES [Na+]

The same reaction in each source database:
- BiGG ABUTt4_2_r (ABUTt4 LPAREN 2 RPAREN r): 4-Aminobutanoate [cytosol] + 2 Sodium [cytosol] = 4-Aminobutanoate [extracellular] + 2 Sodium [extracellular]
- VMH ABUTt4_2_r: 2 Sodium [extracellular] + 4-Aminobutanoate [extracellular] => 2 Sodium [cytosol] + 4-Aminobutanoate [cytosol]
